Salmonella enterica serotype O:13 O antigen biosynthesis (MetaCyc pathway; reactions matched in BKMS-react)

1. UDP-N-acetyl-alpha-D-glucosamine + ditrans,octacis-undecaprenyl phosphate = UMP + N-acetyl-alpha-D-glucosaminyl-diphospho-ditrans,octacis-undecaprenol
   enzyme: UDP-N-acetylglucosamine-undecaprenyl-phosphate N-acetylglucosaminephosphotransferase (EC 2.7.8.33) [Escherichia coli K-12 wecA; Bacillus subtilis subsp. subtilis str. 168 tagO]
   note: natural substrates
   ids: KEGG R08856; MetaCyc GLCNACPTRANS-RXN; BRENDA BR49478
2. UDP-N-acetyl-alpha-D-galactosamine + alpha-D-GlcNAc-PP-Und = UDP + alpha-D-GalNAc-(1rarr3)-alpha-D-GlcNAc-PP-Und + H+
   enzyme:  (EC 2.4.1)
   note: natural substrates
   ids: MetaCyc RXN-21886
3. UDP-alpha-D-galactose + alpha-D-GalNAc-(1rarr3)-alpha-D-GlcNAc-PP-Und = UDP + beta-D-Gal-(1rarr3)-alpha-D-GalNAc-(1rarr3)-alpha-D-GlcNAc-PP-Und + H+
   enzyme: N-acetylgalactosaminide beta-1,3-galactosyltransferase (EC 2.4.1.122) [Homo sapiens C1GALT1; Mus musculus C1galt1]
   note: natural substrates
   ids: MetaCyc RXN-21887
4. GDP-beta-L-fucose + beta-D-Gal-(1rarr3)-alpha-D-GalNAc-(1rarr3)-alpha-D-GlcNAc-PP-Und = alpha-L-Fuc-(1rarr2)-beta-D-Gal-(1rarr3)-alpha-D-GalNAc-(1rarr3)-alpha-D-GlcNAc-PP-undecaprenol + GDP + H+
   enzyme: GDP-Fuc:beta-D-Gal-1,3-alpha-D-GalNAc-1,3-alpha-GalNAc-diphosphoundecaprenol alpha-1,2-fucosyltransferase (EC 2.4.1.308)
   note: natural substrates
   ids: MetaCyc RXN-22160
5. alpha-L-Fuc-(1rarr2)-beta-D-Gal-(1rarr3)-alpha-D-GalNAc-(1rarr3)-alpha-D-GlcNAc-PP-undecaprenol + H+ = alpha-L-Fuc-(1rarr2)-beta-D-Gal-(1rarr3)-alpha-D-GalNAc-(1rarr3)-alpha-D-GlcNAc-PP-undecaprenol + H+
   enzyme: no enzyme assigned
   note: natural substrates
   ids: MetaCyc RXN-22161
6. alpha-L-Fuc-(1rarr2)-beta-D-Gal-(1rarr3)-alpha-D-GalNAc-(1rarr3)-alpha-D-GlcNAc-PP-undecaprenol = Salmonella enterica serotype O:13 O antigen + di-trans,octa-cis-undecaprenyl diphosphate + H+
   enzyme:  (EC 2.4.99)
   note: natural substrates, protein
   ids: MetaCyc RXN-22162
Gene names in square brackets are Swiss-Prot proteins with that EC number.